Text mining of the figure suggests these Homo sapiens genes: MTOR, BAX, CCND1, SP1

Caption: The classic mechanism for E2 action is E2 diffusing into the nucleus, binding to the nucleus estrogen receptor (ER), combining with ERE on DNA, starting transcription translation and inducing the cycle of multiplication in cancer cells. In addition, activated ERα can activate AP-1 and SP-1, which are transcription enhancers that can promote the transcription translation of ERE and enable incomplete ERE (half ERE) to transcribe and translate. SSCE may affect the activation of ERα, decreasing p-ERα, reducing the combination ability of ER and ERE, and stopping ERE from transcribing and translating. On the other hand, E2 can combine with GPER on the cell membrane, increase the expression of ERK, promote cell proliferation, activate the PI3K-AKT pathway, increase the activation of mTOR and the upregulation of Bcl-2 and cyclin D, downregulate Bax, reduce apoptosis, and start the cell cycle. Both ERK and AKT can inhibit JNK, reducing apoptosis. SSCE may downregulate the PI3K-AKT, ERK pathway by GPER, resulting in a downregulation of Bcl-2, upregulation of Bax, reduction in the inhibition of JNK, promotion of cell apoptosis, and downregulation of cyclin D, thereby blocking the cell cycle.
Paper: Spatholobus suberectus Column Extract Inhibits Estrogen Receptor Positive Breast Cancer via Suppressing ER MAPK PI3K/AKT Pathway. Jia-Qi Sun, et al. Evid Based Complement Alternat Med. 2016;2016:2934340. PMC5209621, F7
Pathway figure: Classic mechanism for E2 action is E2 diffusing into the nucleus, binding to the nucleus estrogen receptor (ER), combining with ERE on DNA, starting transcription translation and inducing the cycle of multiplication in cancer cells
